Caption: Moxetumomab pasudotox’s and tagraxofusp’s mechanism of action (MoA). (A) Moxetumomab pasudotox MoA: anti-CD22 DsFv of RIT binds CD22 on B-tumor cells. The whole conjugate is internalized in clathrin pits via receptor-mediated endocytosis. Pit containing conjugate buds into early endosome and then late endosome, where low pH separates the PE38 from the dsFv, and furin cleavage releases the catalytic payload. Next, the dsFv is degraded in the lysosome, and PE38 moves retrogradely to the ER, likely using the REDL motif and KDEL receptor pathway. The catalytic PE38 payload enters the ER and then the cytosol, where it catalyzes ADP-ribosylation of EF2 diphthamide. This inactivates EF-2 protein synthesis function, leading to apoptosis (Weldon and Pastan, 2011; Kreitman and Pastan, 2011; Abou Dalle and Ravandi, 2019; Pastan et al., 2006). (B) Tagraxofusp MoA: IL-3 subunit of tagraxofusp binds with high affinity to CD123 (α-chain of IL-3R) that is highly expressed on BPDCN cell surface and is also internalized through endocytosis. The drug relies on the late endosome for acidification to weaken bonds between the T- and C-domains. Unlike PE38, the C-domain of the RIT is directly translocated to the cytosol to catalyze NAD+ by transferring the ADP-ribose molecule to diphthamide on EF-2, interfering with EF-2 protein synthesis activity, and inducing apoptosis (Shafiee et al., 2019; Alkharabsheh and Frankel, 2019). Created in BioRender. Rashad, Y. (2025) https://BioRender.com/p1vrc3a
Paper: Clinically approved immunotoxins targeting hematological cancers: “the best of both worlds”. Yasmine Rashad, et al. Front Pharmacol. 2025;16(NA). PMC12575331, F1
Pathway figure: Moxetumomab pasudotox’s and tagraxofusp’s mechanism of action (MoA)
